OptFlux repository model iYali4: Glyoxylate and dicarboxylate metabolism
Organism: Yarrowia lipolytica CLIB122
12 reactions and 17 genes.

1. catalase (255), EC 1.11.1.6
   2 hydrogen peroxide_H2O2 -> 2 H2O_H2O + oxygen_O2  (cytoplasm)
   Genes: YALI0E34265g or YALI0E34749g or YALI0F30987g

2. malate synthase (716), EC 2.3.3.9
   H2O_H2O + acetyl-CoA_C23H38N7O17P3S + glyoxylate_C2H2O3 -> H+_p+1 + coenzyme A_C21H36N7O16P3S + (S)-malate_C4H6O5  (cytoplasm)
   Genes: YALI0D19140g or YALI0E15708g

3. malate dehydrogenase, cytoplasmic (714), EC 1.1.1.37
   NAD_C21H27N7O14P2 + (S)-malate_C4H6O5 <-> H+_p+1 + NADH_C21H29N7O14P2 + oxaloacetate_C4H4O5  (cytoplasm)
   Genes: YALI0E14190g

4. catalase (256), EC 1.11.1.6
   2 hydrogen peroxide_H2O2 -> oxygen_O2 + 2 H2O_H2O  (peroxisome)
   Genes: YALI0E34265g or YALI0E34749g or YALI0F30987g

5. citrate synthase, peroxisomal (301), EC 2.3.3.1
   acetyl-CoA_C23H38N7O17P3S + oxaloacetate_C4H4O5 + H2O_H2O -> H+_p+1 + coenzyme A_C21H36N7O16P3S + citrate_C6H8O7  (peroxisome)
   Genes: YALI0E00638g or YALI0E02684g

6. malate dehydrogenase, peroxisomal (715), EC 1.1.1.37
   NAD_C21H27N7O14P2 + (S)-malate_C4H6O5 <-> H+_p+1 + NADH_C21H29N7O14P2 + oxaloacetate_C4H4O5  (peroxisome)
   Genes: YALI0D16753g or YALI0E14190g

7. malate synthase (717), EC 2.3.3.9
   acetyl-CoA_C23H38N7O17P3S + H2O_H2O + glyoxylate_C2H2O3 -> H+_p+1 + coenzyme A_C21H36N7O16P3S + (S)-malate_C4H6O5  (peroxisome)
   Genes: YALI0D19140g or YALI0E15708g

8. cis-aconitate(3-) to isocitrate (280), EC 4.2.1.3
   H2O_H2O + cis-aconitate_C6H6O6 <-> isocitrate_C6H8O7  (mitochondrion)
   Genes: YALI0D09361g or YALI0E14949g

9. glycine cleavage system (501)
   NAD_C21H27N7O14P2 + THF_C19H23N7O6 + L-glycine_C2H5NO2 -> H+_p+1 + NADH_C21H29N7O14P2 + carbon dioxide_CO2 + 5,10-methylenetetrahydrofolate_C20H23N7O6 + ammonium_H3N  (mitochondrion)
   Genes: YALI0E00242g and YALI0F02849g and YALI0D20768g and YALI0A09856g

10. malate dehydrogenase (713), EC 1.1.1.37
   NAD_C21H27N7O14P2 + (S)-malate_C4H6O5 <-> H+_p+1 + NADH_C21H29N7O14P2 + oxaloacetate_C4H4O5  (mitochondrion)
   Genes: YALI0D16753g or YALI0E14190g

11. citrate synthase (300), EC 2.3.3.1
   H2O_H2O + acetyl-CoA_C23H38N7O17P3S + oxaloacetate_C4H4O5 -> H+_p+1 + coenzyme A_C21H36N7O16P3S + citrate_C6H8O7  (mitochondrion)
   Genes: YALI0E00638g or YALI0E02684g

12. isocitrate lyase (662), EC 4.1.3.1
   isocitrate_C6H8O7 -> glyoxylate_C2H2O3 + succinate_C4H6O4  (cytoplasm)
   Genes: YALI0C16885g or YALI0F31999g